Isogloboside Fuc(Gal)Gal-iGb4Cer (d18:1(4E))
============================================

SwissLipids class SLM:000758283.
Synonyms: alpha-L-Fuc-(1->2)-[alpha-D-Gal-(1->3)]-beta-D-Gal-(1->3)-beta-D-GalNAc-(1->3)-alpha-D-Gal-(1->3)-beta-D-Gal-(1->4)-beta-D-Glc-(1<->1')-ceramide(d18:1(4E))
Parent class: Isogloboside Fuc(Gal)Gal-iGb4Cer
Formula: C63H109N2O37R
SMILES: O([C@@H]1[C@H](O[C@@H](OC[C@@H]([C@@H](/C=C/CCCCCCCCCCCCC)O)NC(*)=O)[C@@H]([C@H]1O)O)CO)[C@H]2[C@@H]([C@H]([C@H]([C@H](O2)CO)O)O[C@@H]3[C@@H]([C@H]([C@H]([C@H](O3)CO)O)O[C@H]4[C@@H]([C@H]([C@H]([C@H](O4)CO)O)O[C@H]5[C@@H]([C@H]([C@H]([C@H](O5)CO)O)O[C@@H]6[C@@H]([C@H]([C@H]([C@H](O6)CO)O)O)O)O[C@@H]7O[C@H]([C@H]([C@H]([C@@H]7O)O)O)C)NC(=O)C)O)O
ChEBI: CHEBI:141107
Lipid structures in the class: 85